Relations of Homo sapiens LINC02153 in Comparative Toxicogenomics Database, through Pathway Commons

LINC02153 is affected by bisphenol A [PMID 31601247].